Complex: 60S cytosolic large ribosomal subunit
Organism: Homo sapiens
Complex Portal accession: CPX-5183
Also called: LSU
Assembly: Hetero 50-mer

Component of the ribosome, the site of protein biosynthesis resulting from translation of messenger RNA (mRNA). Responsible for the catalytic activity of the ribosome, the peptidyltransferase activity required to catalyze peptide bond formation. The nascent polypeptides leave the ribosome through a tunnel in the large subunit and interact with protein factors that function in enzymatic processing, targeting, and the membrane insertion of nascent chains at the exit of the ribosomal tunnel.

Properties: The human ribosome (80S) has a molecular weight of 4.3 MDa: the large subunit (60S) consists of 28S, 5S and 5.8S rRNAs and 47 ribonucleproteins (RPs), while the small subunit (40S) (CPX-5223) possesses a single 18S rRNA chain and 33 RPs. A distinct lateral protuberance called the stalk is located on the large ribosomal subunit and plays a central role in the ribosome-mediated stimulation of translation factor-dependent GTP hydrolysis. The 5 acidic ribosomal P-proteins form the pentameric stalk. Unlike yeast, in which the majority of RPs have paralogs due to genome duplications, only a few of RPs have paralogs in human. Ribosome heterogeneity is not unique to the protein components of the ribosome: it can also occur at the level of rRNA. The rRNAs are encoded by multiple copies of ribosomal DNA (rDNA) on different chromosomes. Distinct rRNA usage has been suggested to correlate with different developmental stages.

Gene Ontology: cytosolic large ribosomal subunit (GO:0022625); cytoplasmic translation (GO:0002181); cytoplasm (GO:0005737); translation regulator activity (GO:0045182); peptidyltransferase activity (GO:0000048)

Components:
1. RPLP1 (Large ribosomal subunit protein P1, UniProt P05386)
2. RPLP2 (Large ribosomal subunit protein P2, UniProt P05387)
3. RPLP0 (Large ribosomal subunit protein uL10, UniProt P05388)
4. RPL35A (Large ribosomal subunit protein eL33, UniProt P18077), 1 copy
5. RPL7 (Large ribosomal subunit protein uL30, UniProt P18124)
6. RPL17 (Large ribosomal subunit protein uL22, UniProt P18621), 1 copy
7. RPL13 (Large ribosomal subunit protein eL13, UniProt P26373), 1 copy
8. RPL10 (Large ribosomal subunit protein uL16, UniProt P27635), 1 copy
9. RPL12 (Large ribosomal subunit protein uL11, UniProt P30050), 1 copy
10. RPL9 (Large ribosomal subunit protein uL6, UniProt P32969)
11. RPL4 (Large ribosomal subunit protein uL4, UniProt P36578), 1 copy
12. RPL3 (Large ribosomal subunit protein uL3, UniProt P39023), 1 copy
13. RPL13A (Large ribosomal subunit protein uL13, UniProt P40429), 1 copy
14. RPL35 (Large ribosomal subunit protein uL29, UniProt P42766), 1 copy
15. RPL27A (Large ribosomal subunit protein uL15, UniProt P46776), 1 copy
16. RPL5 (Large ribosomal subunit protein uL18, UniProt P46777), 1 copy
17. RPL21 (Large ribosomal subunit protein eL21, UniProt P46778), 1 copy
18. RPL28 (Large ribosomal subunit protein eL28, UniProt P46779), 1 copy
19. RPL29 (Large ribosomal subunit protein eL29, UniProt P47914), 1 copy
20. RPL34 (Large ribosomal subunit protein eL34, UniProt P49207), 1 copy
21. RPL14 (Large ribosomal subunit protein eL14, UniProt P50914), 1 copy
22. RPL15 (Large ribosomal subunit protein eL15, UniProt P61313), 1 copy
23. RPL27 (Large ribosomal subunit protein eL27, UniProt P61353), 1 copy
24. RPL37A (Large ribosomal subunit protein eL43, UniProt P61513), 1 copy
25. RPL37 (Large ribosomal subunit protein eL37, UniProt P61927), 1 copy
26. RPL7A (Large ribosomal subunit protein eL8, UniProt P62424)
27. RPL23A (Large ribosomal subunit protein uL23, UniProt P62750), 1 copy
28. RPL23 (Large ribosomal subunit protein uL14, UniProt P62829), 1 copy
29. RPL30 (Large ribosomal subunit protein eL30, UniProt P62888), 1 copy
30. RPL39 (Large ribosomal subunit protein eL39, UniProt P62891), 1 copy
31. RPL31 (Large ribosomal subunit protein eL31, UniProt P62899), 1 copy
32. RPL10A (Large ribosomal subunit protein uL1, UniProt P62906), 1 copy
33. RPL32 (Large ribosomal subunit protein eL32, UniProt P62910), 1 copy
34. RPL11 (Large ribosomal subunit protein uL5, UniProt P62913), 1 copy
35. RPL8 (Large ribosomal subunit protein uL2, UniProt P62917)
36. RPL41 (Small ribosomal subunit protein eS32, UniProt P62945), 1 copy
37. UBA52 (Ubiquitin-ribosomal protein eL40 fusion protein, UniProt P62987), 1 copy
38. RPL38 (Large ribosomal subunit protein eL38, UniProt P63173), 1 copy
39. RPL24 (Large ribosomal subunit protein eL24, UniProt P83731), 1 copy
40. RPL19 (Large ribosomal subunit protein eL19, UniProt P84098), 1 copy
41. RPL18A (Large ribosomal subunit protein eL20, UniProt Q02543), 1 copy
42. RPL6 (Large ribosomal subunit protein eL6, UniProt Q02878), 1 copy
43. RPL18 (Large ribosomal subunit protein eL18, UniProt Q07020), 1 copy
44. RPL36 (Large ribosomal subunit protein eL36, UniProt Q9Y3U8), 1 copy
45. RNA URS00000F9D45_9606
46. RNA URS000075D341_9606
47. RNA URS0000ABD82A_9606
48. one of RPL22 (Large ribosomal subunit protein eL22, UniProt P35268), RPL22L1 (Ribosomal protein eL22-like, UniProt Q6P5R6), 1 copy
49. one of RPL36AL (Ribosomal protein eL42-like, UniProt Q969Q0), RPL36A (Large ribosomal subunit protein eL42, UniProt P83881), 1 copy
50. one of RPL26L1 (Ribosomal protein uL24-like, UniProt Q9UNX3), RPL26 (Large ribosomal subunit protein uL24, UniProt P61254), 1 copy

Reactome: R-HSA-72476
hu.MAP: huMAP3_08882.1
Evidence: biological system reconstruction evidence based on inference from background scientific knowledge used in manual assertion (ECO:0005547)
References: PMID 30075139, PMID 25901680